INHBA: innate immunity interactions
Curated in InnateDB. Organism: Homo sapiens.

- Complex of 3 interactors (physical association). cross-linking study, kidney cell line, PMID 10652306; cross-linking study, PMID 9843440
- Complex of 4 interactors (physical association). cross-linking study, PMID 9843440
- Complex of 4 interactors (physical association). cross-linking study, kidney cell line, PMID 10652306
- NME2 interacts with INHBA (physical association; INHBA dna). chromatin immunoprecipitation assay, epithelial cell of lung, lung adenocarcinoma cell line, PMID 25249619